Curated chemical-gene interactions, Comparative Toxicogenomics Database
Organism: Rattus norvegicus

The compound analog binds to protein:
- Klrb1a (PMID 21349367)
- Sell (PMID 12191509)

Interactions in context:
- [the compound analog binds to Biotin] which binds to SELL protein (PMID 12191509)

Effects on cell and tissue processes:
- [Copper Sulfate affects regulation of metabolic process] which results in decreased abundance of the compound, in Feces (PMID 32027963)

Compound: Acetylglucosamine (MeSH D000117)
